Text mining of the figure suggests these Homo sapiens genes: SMAD5, SMAD1, MST1, SMAD4, LATS1, LATS2, YAP1

Caption: The crosstalk between the Hippo-YAP1/TAZ pathway and BMP signaling. The Hippo-YAP1/TAZ pathway bidirectionally regulate the bone morphogenetic proteins (BMP) pathway. YAP1/TAZ binding to Smads form transcription complex to regulate respective output in cancer cells, embryonic stem cells (ESC), endothelial cells as well as heart. Line arrows indicate activation, whereas connector lines imply inhibition; dotted lines mean translocation.
Paper: Role of Hippo-YAP1/TAZ pathway and its crosstalk in cardiac biology. Xiaoqing Chen, et al. Int J Biol Sci. 2020;16(13):2454-2463. PMC7378646, F3
Pathway figure: Crosstalk between the Hippo-YAP1/TAZ pathway and BMP signaling
